Pathway figure: Kynurenine promotes angiogenesis through mTOR signaling in head and neck squamous cell carcinoma
Paper: Kynurenine promotes angiogenesis through mTOR signaling in head and neck squamous cell carcinoma. Shuoqi Lin, et al. Sci Rep. 2026;16(NA). PMC13129111, F7
Text mining of the figure suggests these Homo sapiens genes: EGFR, MTOR, EGF
Text mining of the figure suggests these Mus musculus genes: Egfr, Mtor, Egf

Caption: Effect of Kyn-induced activation of the AKT-mTOR pathway on the regulation of angiogenesis in HNSCC
